Automatic matches of the figure's words to Homo sapiens gene names (unchecked): TGFBR1, RHO, SMAD2, SMAD3, SMAD4, TF, SMAD7

Caption: TGFβ factors are secreted as complex inactive protein bound to latency-associated peptide, and the latent TGF- TGFβ1 binding protein-1, called latent TGFβ (L-TGFβ). After dissociation from the complex, TGFβ binds to membrane-bound type I and II receptors. Upon binding, the constitutively activated type II receptor (TGFΒRII) recruits and activates by phosphorylation the type I receptor (TGFΒRI), which then activates canonical (smad) or non-canonical (TAK1-p38 MAPK-JNK) signaling pathways. After activation by phosphorylation, Smad2/3 form a trimer with smad4 and accumulate in nucleus where the complex binds to master transcription factors for regulation of gene transcription. Another transcription factor TIF1γ can compete with Smad4 and bind to Smad2/3. Alternatively, TGFβ can signal via JNK and p38MAPK signaling, ERKMAPK and small Rho GTPases.
Paper: Deconstructing the Complexity of TGFβ Signaling in Hematopoietic Stem Cells: Quiescence and Beyond. Ashwini Hinge, et al. Curr Stem Cell Rep. 2016 Dec;2(4):388-397. PMC5436728, F1
Pathway figure: Deconstructing the Complexity of TGFB Signaling in Hematopoietic Stem Cells: Quiescence and Beyond
